MNXR116385: RXN-10456.c

Reaction: diphosphate (MNXM11) + a jasmonoyl-L-phenylalanine (MNXM18788) + H(+) (MNXM1) + AMP (MNXM728294) = ATP (MNXM3) + a jasmonate (MNXM733251) + L-phenylalanine (MNXM741664)
Mass and charge balanced.
Compounds:
- diphosphate (MNXM11; chebi:33019), HO7P2, charge -3, SMILES [H]OP(=O)([O-])OP(=O)([O-])[O-]
- a jasmonoyl-L-phenylalanine (MNXM18788; metacycM:Jasmonoyl-Phenylalanines), C21H26NO4, charge -1, SMILES CC/C=C\CC1C(=O)CCC1CC(=O)N[C@@H](CC1=CC=CC=C1)C(=O)[O-]
- H(+) (MNXM1; mnx:PROTON), H, charge 1, SMILES [H+]
- AMP (MNXM728294; chebi:456215), C10H12N5O7P, charge -2, SMILES NC1=NC=NC2=C1N=CN2[C@@H]1O[C@H](COP(=O)([O-])[O-])[C@@H](O)[C@H]1O
- ATP (MNXM3; chebi:30616), C10H12N5O13P3, charge -4, SMILES NC1=NC=NC2=C1N=CN2[C@@H]1O[C@H](COP(=O)([O-])OP(=O)([O-])OP(=O)([O-])[O-])[C@@H](O)[C@H]1O
- a jasmonate (MNXM733251; chebi:136184), C12H17O3, charge -1, SMILES CC/C=C\CC1C(=O)CCC1CC(=O)[O-]
- L-phenylalanine (MNXM741664; chebi:58095), C9H11NO2, charge 0, SMILES [NH3+][C@@H](CC1=CC=CC=C1)C(=O)[O-]
EC numbers: 6.3.-.-; 6.3.2.52 (jasmonoyl--L-amino acid ligase)

The same reaction in each source database:
- MetaCyc RXN-10456: a jasmonate + L-phenylalanine + ATP => a jasmonoyl-L-phenylalanine + AMP + diphosphate + H+
- ModelSEED rxn20930 (RXN-10456.c): ATP + L-Phenylalanine + Jasmonic-Acids = PPi + AMP + 2 H+ + Jasmonoyl-Phenylalanines
